Ammonium Chloride
Aquarana catesbeiana, Comparative Toxicogenomics Database, MeSH D000643

Interactions in context:
- [Ammonium Chloride co-treated with CPS1 protein] results in increased chemical synthesis of Adenosine Diphosphate (PMID 12738780)
- [Ammonium Chloride co-treated with CPS1 protein] results in increased chemical synthesis of Carbamyl Phosphate (PMID 12738780)
